MNXR193743: reaction in the MetaNetX namespace

Reaction: (9Z,12Z)-octadecadienoate (MNXM1108069) + a reduced flavin (MNXM728238) + O2 (MNXM735438) = 9,10-epoxy-(12Z)-octadecenoate (MNXM1108383) + an oxidized flavin (MNXM729100) + H2O (WATER)
Not balanced or not checked.
Compounds:
- (9Z,12Z)-octadecadienoate (MNXM1108069; chebi:30245), C18H31O2, charge -1, SMILES CCCCC/C=C\C/C=C\CCCCCCCC(=O)[O-]
- a reduced flavin (MNXM728238; chebi:62787), C12H11N4O2*, charge 0, SMILES [*]N1C2=CC(C)=C(C)C=C2NC2=C1NC(=O)NC2=O
- O2 (MNXM735438; chebi:15379), O2, charge 0, SMILES O=O
- 9,10-epoxy-(12Z)-octadecenoate (MNXM1108383; chebi:84023), C18H31O3, charge -1, SMILES CCCCC/C=C\CC1OC1CCCCCCCC(=O)[O-]
- an oxidized flavin (MNXM729100; chebi:60531), C12H8N4O2*, charge -1, SMILES [*]N1C2=CC(C)=C(C)C=C2N=C2C(=O)[N-]C(=O)N=C21
- H2O (WATER; mnx:WATER), H2O, charge 0, SMILES [H]O[H]
EC numbers: 1.14.14.M33

The same reaction in each source database:
- MetaCyc RXN-22221: linoleate + a reduced [NADPH-hemoprotein reductase] + dioxygen => (12Z)-9,10-epoxyocta-dec-12-enoate + an oxidized [NADPH-hemoprotein reductase] + H2O
